EC 2.4.1.237: flavonol 7-O-beta-glucosyltransferase (BRENDA)
Reaction: UDP-glucose + a flavonol = UDP + a flavonol 7-O-beta-D-glucoside
Class: Transferases > Glycosyltransferases > Hexosyltransferases
Synonyms: F 7 GT, F7GT, flavonol 7-O-glucosyltransferase, GT2, NTGT2, Q7OGT, quercetin 7OGT, quercetin-7-O-GT, UDP-glucose:flavonoid 7-O-glucosyltransferase, UDP-glucose:flavonol 7-O-glucosyltransferase, UDPG:flavonol 7-O-glucosyltransferase, UGT71F1, UGT73A4
KEGG pathways: Biosynthesis of secondary metabolites; Flavone and flavonol biosynthesis; Flavonoid biosynthesis
MetaCyc pathways: apigenin glycosides biosynthesis; cichoriin interconversion; esculetin modification; eupatolitin 3-O-glucoside biosynthesis; flavonol acylglucoside biosynthesis I - kaempferol derivatives; gossypetin metabolism; kaempferol gentiobioside biosynthesis; kaempferol glycoside biosynthesis (Arabidopsis); kaempferol triglucoside biosynthesis; luteolin glycosides biosynthesis; naringenin glycoside biosynthesis; phenolic malonylglucosides biosynthesis; quercetin glucoside biosynthesis (Allium); quercetin glycoside biosynthesis (Arabidopsis); superpathway of scopolin and esculin biosynthesis

Protein:
- Nicotiana tabacum, Beta vulgaris, Vitis labrusca, Vitis labrusca Concord [Taguchi 2003, Isayenkova 2006, Hall 2011]
- cv. Prado and Stern des Orients; Glebionis segetum [Stich 1997]
- f. Ciliato-dentatus; Euonymus alatus [Ishikura 1994]
- line A 681-230; Pisum sativum [Hrazdina 1982]
- var. Mairei; Paederia scandens [Ishikura 1993]

Reaction and mechanism:
- UDP-glucose + a flavonol = UDP + a flavonol 7-O-beta-D-glucoside (acts on the flavonols gossypetin (8-hydroxyquercetin) and to a lesser extend on quercetin, kaempferol and myricetin); Glebionis segetum [Stich 1997]

Natural substrates and products:
- flavonol glycoside pathway; Pisum sativum [Hrazdina 1982]
- glycosylation of flavonols; Euonymus alatus [Ishikura 1994]
- UDP-alpha-D-glucose + quercetin -> UDP + quercetin 7-O-beta-D-glucoside (gossypetin and quercetin are presumably the natural substrates); Glebionis segetum [Stich 1997]
- UDP-glucose + a flavonol -> UDP + a flavonol 7-O-beta-D-glucoside (plays a role in the glycosylation steps of flavonols); Paederia scandens [Ishikura 1993]
- UDP-glucose + gossypetin -> UDP + gossypetin 7-O-beta-D-glucoside (gossypetin and quercetin are presumably the natural substrates; product: gossypetin 7-O-glucoside is particularly responsible for the yellow coloration of the petals); Glebionis segetum [Stich 1997]
- UDP-glucose + kaempferol -> UDP + kaempferol 7-O-beta-D-glucoside; Vitis labrusca, Vitis labrusca Concord [Hall 2011]
- UDP-glucose + quercetin -> UDP + quercetin 7-O-beta-D-glucoside; Vitis labrusca, Vitis labrusca Concord [Hall 2011]

Substrates and products:
- broad substrate specificity, no activity with salicylic acid, cyanidin, and cyanidin 3-O-glucoside, poor activity with 4-hydroxycoumarin and 5-hydroxyflavone; Nicotiana tabacum [Taguchi 2003]
- no or very poor substrates: fisetin, kaempferol 5,7,4-trimethylether, rhamnetin, kaempferol 7-O-glucoside, quercetin 7-O-glucoside, taxifolin, dihydrokaempferol, ADP-D-glucose, GDP-D-glucose; Euonymus alatus [Ishikura 1994]
- not: rhamnetin, kaempferol 7-O-glucoside, quercetin 7-O-glucoside, ADP-D-glucose, GDP-D-glucose; Paederia scandens [Ishikura 1993]
- substrate specificity of isozymes with diverse different flavonol compounds, overview; Vitis labrusca, Vitis labrusca Concord [Hall 2011]
- UDP-alpha-D-glucose + kaempferol -> UDP + kaempferol 3-O-beta-D-glucoside (17% of the activity with quercetin, UGT71F1); Beta vulgaris [Isayenkova 2006]
- UDP-alpha-D-glucose + kaempferol -> UDP + kaempferol 7-O-beta-D-glucoside (81% of the activity with quercetin, UGT73A4); Beta vulgaris [Isayenkova 2006]
- UDP-alpha-D-glucose + kaempferol -> UDP + kaempferol 7-O-beta-D-glucoside (best substrate); Paederia scandens [Ishikura 1993]
- UDP-alpha-D-glucose + kaempferol -> UDP + kaempferol 7-O-beta-D-glucoside (cv. Prado, gossypetin is the best substrate, followed by quercetin, kaempferol and myricetin); Glebionis segetum [Stich 1997]
- UDP-alpha-D-glucose + kaempferol -> UDP + kaempferol 7-O-beta-D-glucoside (good substrate); Euonymus alatus [Ishikura 1994]
- UDP-alpha-D-glucose + kaempferol -> UDP + kaempferol 7-O-beta-D-glucoside (preferred substrate); Nicotiana tabacum [Taguchi 2003]
- UDP-alpha-D-glucose + quercetin -> UDP + quercetin 7-O-beta-D-glucoside; Pisum sativum [Hrazdina 1982]
- UDP-alpha-D-glucose + quercetin -> UDP + quercetin 7-O-beta-D-glucoside (19% of the activity with kaempferol); Nicotiana tabacum [Taguchi 2003]
- UDP-alpha-D-glucose + quercetin -> UDP + quercetin 7-O-beta-D-glucoside (29% of the activity with kaempferol as substrate); Euonymus alatus [Ishikura 1994]
- UDP-alpha-D-glucose + quercetin -> UDP + quercetin 7-O-beta-D-glucoside (45% of the activity with kaempferol as substrate); Paederia scandens [Ishikura 1993]
- UDP-alpha-D-glucose + quercetin -> UDP + quercetin 7-O-beta-D-glucoside (cv. Prado: gossypetin is the best substrate, followed by quercetin, kaempferol and myricetin, cv. Stern des Orients: 3times lower specific activity than with gossypetin as substrate); Glebionis segetum [Stich 1997]
- UDP-alpha-D-glucose + quercetin -> UDP + quercetin 7-O-beta-D-glucoside + quercetin 3-O-beta-D-glucoside (UGT71F1); Beta vulgaris [Isayenkova 2006]
- UDP-alpha-D-glucose + quercetin -> UDP + quercetin 7-O-beta-D-glucoside + quercetin 4'-O-beta-D-glucoside (4'-OH glycosylation is preferred over 7-OH glycosylation, UGT73A4); Beta vulgaris [Isayenkova 2006]
- UDP-glucose + 1-naphthol -> UDP + naphthol 1-O-beta-D-glucoside (44% of the activity with kaempferol); Nicotiana tabacum [Taguchi 2003]
- UDP-glucose + 2-coumaric acid -> UDP + ? (41% of the activity with kaempferol); Nicotiana tabacum [Taguchi 2003]
- UDP-glucose + 2-naphthol -> UDP + naphthol 2-O-beta-D-glucoside (14% of the activity with kaempferol); Nicotiana tabacum [Taguchi 2003]
- UDP-glucose + 3,5,7-trihydroxyflavanone -> UDP + 3,5,7-trihydroxyflavanone 7-O-beta-D-glucoside (pinobanksin, 55% of the activity with kaempferol as substrate); Euonymus alatus [Ishikura 1994]
- UDP-glucose + 3-hydroxycoumarin -> UDP + coumarin 3-O-beta-D-glucoside (310% of the activity with kaempferol); Nicotiana tabacum [Taguchi 2003]
- UDP-glucose + 3-hydroxyflavone -> UDP + 3-hydroxyflavone 7-O-beta-D-glucoside (12% of the activity with kaempferol); Nicotiana tabacum [Taguchi 2003]
- UDP-glucose + 4-coumaric acid -> UDP + ? (43% of the activity with kaempferol); Nicotiana tabacum [Taguchi 2003]
- UDP-glucose + 6-hydroxyflavone -> UDP + 6-hydroxyflavone 7-O-beta-D-glucoside (24% of the activity with kaempferol); Nicotiana tabacum [Taguchi 2003]
- UDP-glucose + 7,4'-dihydroxyflavonol -> UDP + 7,4'-dihydroxyflavonol 7-O-beta-D-glucoside (53% of the activity with kaempferol as substrate); Euonymus alatus [Ishikura 1994]
- UDP-glucose + 7-hydroxyflavone -> UDP + 7-hydroxyflavone 7-O-beta-D-glucoside (53% of the activity with kaempferol); Nicotiana tabacum [Taguchi 2003]
- UDP-glucose + a flavonol -> UDP + a flavonol 7-O-beta-D-glucoside; Pisum sativum, Glebionis segetum [Hrazdina 1982, Stich 1997]
- UDP-glucose + a flavonol -> UDP + a flavonol 7-O-beta-D-glucoside (F 7 GT mediates the transfer of D-glucose exclusively to the 7-hydroxyl group of kaempferol and some flavonols, highly specific for UDP-D-glucose); Paederia scandens [Ishikura 1993]
- UDP-glucose + a flavonol -> UDP + a flavonol 7-O-beta-D-glucoside (product: F7GT mediates the transfer of D-glucose exclusively to the 7-hydroxyl group of kaempferol and some other flavonols, highly specific for UDP-D-glucose as glucosyl donor); Euonymus alatus [Ishikura 1994]
- UDP-glucose + apigenin -> UDP + apigenin 7-O-beta-D-glucoside (40% of the activity with quercetin, UGT71F1); Beta vulgaris [Isayenkova 2006]
- UDP-glucose + apigenin -> UDP + apigenin 7-O-beta-D-glucoside (90% of the activity with quercetin, UGT73A4); Beta vulgaris [Isayenkova 2006]
- UDP-glucose + apigenin -> UDP + apigenin 7-O-beta-D-glucoside (cv. Prado); Glebionis segetum [Stich 1997]
- UDP-glucose + betanidin -> UDP + betanidin 5-O-beta-D-glucoside + betanidin 6-O-beta-D-glucoside (28% of the activity with quercetin, UGT71F1); Beta vulgaris [Isayenkova 2006]
- UDP-glucose + caffeic acid -> UDP + caffeic acid 4-O-beta-D-glucoside (14% of the activity with kaempferol as substrate); Paederia scandens [Ishikura 1993]
- UDP-glucose + caffeic acid -> UDP + caffeoyl 3-O-beta-D-glucoside (90% of the activity with quercetin, UGT73A4); Beta vulgaris [Isayenkova 2006]
- UDP-glucose + chrysin -> UDP + chrysin 7-O-beta-D-glucoside (70% of the activity with quercetinUGT73A4); Beta vulgaris [Isayenkova 2006]
- UDP-glucose + eriodictyol -> UDP + eriodictyol 7-O-beta-D-glucoside (48% of the activity with quercetin, UGT73A4); Beta vulgaris [Isayenkova 2006]
- UDP-glucose + eriodictyol -> UDP + eriodictyol 7-O-beta-D-glucoside (cv. Prado); Glebionis segetum [Stich 1997]
- UDP-glucose + esculetin -> UDP + esculetin 6-O-beta-D-glucoside (77% of the activity with quercetin, UGT73A4); Beta vulgaris [Isayenkova 2006]
- UDP-glucose + esculetin -> UDP + esculetin 7-O-beta-D-glucoside (24% of the activity with kaempferol); Nicotiana tabacum [Taguchi 2003]
- UDP-glucose + euonymin -> UDP + euonymin 7-O-beta-D-glucoside (16% of the activity with kaempferol as substrate); Euonymus alatus [Ishikura 1994]
- UDP-glucose + gossypetin -> UDP + gossypetin 7-O-beta-D-glucoside (cv. Prado: best substrate, followed by quercetin, kaempferol and myricetin, cv. Stern des Orients: 3times higher specific activity than with quercetin as substrate); Glebionis segetum [Stich 1997]
- UDP-glucose + hydroquinone -> UDP + hydroquinone O-beta-D-glucoside (10% of the activity with kaempferol as substrate); Paederia scandens [Ishikura 1993]
- UDP-glucose + isoquercitrin -> UDP + isoquercitrin 7-O-beta-D-glucoside (13% of the activity with kaempferol as substrate); Euonymus alatus [Ishikura 1994]
- UDP-glucose + isorhamnetin -> UDP + isorhamnetin 7-O-beta-D-glucoside (128% of the activity with kaempferol as substrate); Euonymus alatus [Ishikura 1994]
- UDP-glucose + isorhamnetin -> UDP + isorhamnetin 7-O-beta-D-glucoside (88% of the activity with kaempferol as substrate); Paederia scandens [Ishikura 1993]
- UDP-glucose + kaempferide -> UDP + kaempferide 7-O-beta-D-glucoside (104% of the activity with kaempferol as substrate); Euonymus alatus [Ishikura 1994]
- UDP-glucose + kaempferol 3,4'-di-O-glucoside -> UDP + kaempferol 3,7,4'-tri-O-glucoside (12% of the activity with kaempferol as substrate); Euonymus alatus [Ishikura 1994]
- UDP-glucose + kaempferol 3,4'-dimethylether -> UDP + kaempferol 3,4'-dimethylether 7-O-beta-D-glucoside (30% of the activity with kaempferol as substrate); Paederia scandens [Ishikura 1993]
- UDP-glucose + kaempferol 3,4'-dimethylether -> UDP + kaempferol 3,4'-dimethylether 7-O-beta-D-glucoside (31% of the activity with kaempferol as substrate); Euonymus alatus [Ishikura 1994]
- UDP-glucose + kaempferol 3-O-glucoside -> UDP + kaempferol 3,7-O-beta-D-diglucoside (astragalin, 17% of the activity with kaempferol as substrate); Paederia scandens [Ishikura 1993]
- UDP-glucose + kaempferol 3-O-glucoside -> UDP + kaempferol 3,7-O-diglucoside (astragalin, 20% of the activity with kaempferol as substrate); Euonymus alatus [Ishikura 1994]
- UDP-glucose + kaempferol 3-O-glucoside -> UDP + kaempferol 3,7beta-O-diglucoside (45% of the activity with kaempferol); Nicotiana tabacum [Taguchi 2003]
- UDP-glucose + kaempferol 3-O-rhamnosylglucoside -> UDP + kaempferol 3-O-rhamnosylglucoside 7-O-beta-D-glucoside (11% of the activity with kaempferol as substrate); Paederia scandens [Ishikura 1993]
- UDP-glucose + kaempferol 5,7,4'-trimethylether -> UDP + kaempferol 5,7,4'-trimethylether 3-O-beta-D-glucoside (9% of the activity with kaempferol as substrate); Paederia scandens [Ishikura 1993]
- UDP-glucose + kaempferol-4'-methylether -> UDP + kaempferol-4'-methylether 7-O-beta-D-glucoside (42% of the activity with quercetin, UGT73A4); Beta vulgaris [Isayenkova 2006]
- UDP-glucose + luteolin -> UDP + luteolin 7-O-beta-D-glucoside (17% of the activity with quercetin, UGT71F1); Beta vulgaris [Isayenkova 2006]
- UDP-glucose + luteolin -> UDP + luteolin 7-O-beta-D-glucoside (as active as with quercetin, UGT73A4); Beta vulgaris [Isayenkova 2006]
- UDP-glucose + luteolin -> UDP + luteolin 7-O-beta-D-glucoside (cv. Prado); Glebionis segetum [Stich 1997]
- UDP-glucose + myricetin -> UDP + myricetin 4'-O-beta-D-glucoside (80% of the activity with quercetin, 4'-OH glycosylation is preferred over 7-OH glycosylation, UGT73A4); Beta vulgaris [Isayenkova 2006]
- UDP-glucose + myricetin -> UDP + myricetin 7-O-beta-D-glucoside (26% of the activity with kaempferol as substrate); Paederia scandens [Ishikura 1993]
- UDP-glucose + myricetin -> UDP + myricetin 7-O-beta-D-glucoside (36% of the activity with kaempferol as substrate); Euonymus alatus [Ishikura 1994]
- UDP-glucose + myricetin -> UDP + myricetin 7-O-beta-D-glucoside (cv. Prado, gossypetin is the best substrate, followed by quercetin, kaempferol and myricetin); Glebionis segetum [Stich 1997]
- UDP-glucose + naringenin -> UDP + naringenin 7-O-beta-D-glucoside (10% of the activity with quercetin, UGT73A4); Beta vulgaris [Isayenkova 2006]
- UDP-glucose + naringenin -> UDP + naringenin 7-O-beta-D-glucoside (cv. Prado); Glebionis segetum [Stich 1997]
- UDP-glucose + p-coumaric acid -> UDP + (2E)-3-[4-(beta-D-glucopyranosyloxy)phenyl]prop-2-enoic acid (9% of the activity with kaempferol as substrate); Paederia scandens [Ishikura 1993]
- UDP-glucose + pinocembrin -> UDP + pinocembrin 7-O-beta-D-glucoside (25% of the activity with quercetinUGT73A4); Beta vulgaris [Isayenkova 2006]
- UDP-glucose + pinocembrin -> UDP + pinocembrin 7-O-beta-D-glucoside (57% of the activity with quercetin, UGT71F1); Beta vulgaris [Isayenkova 2006]
- UDP-glucose + quercetagetin -> UDP + quercetagetin 3-O-beta-D-glucoside + quercetagetin 7-O-beta-D-glucoside (84% of the activity with quercetin, UGT71F1); Beta vulgaris [Isayenkova 2006]
- UDP-glucose + quercetagetin -> UDP + quercetagetin 4'-O-beta-D-glucoside (28% of the activity with quercetin, 4'-OH glycosylation is preferred over 7-OH glycosylation, UGT73A4); Beta vulgaris [Isayenkova 2006]
- UDP-glucose + quercetin 3-O-glucoside -> UDP + quercetin 3,7-O-beta-D-diglucoside (isoquercetin, 32% of the activity with kaempferol as substrate); Paederia scandens [Ishikura 1993]
- UDP-glucose + quercetin 5-methylether -> UDP + quercetin 5-methylether 7-O-beta-D-glucoside (13% of the activity with kaempferol as substrate); Euonymus alatus [Ishikura 1994]
- UDP-glucose + rutin -> UDP + rutin 7-O-beta-D-glucoside (21% of the activity with kaempferol as substrate); Paederia scandens [Ishikura 1993]
- UDP-glucose + scopoletin -> UDP + scopoletin 7-O-beta-D-glucoside (11% of the activity with kaempferol); Nicotiana tabacum [Taguchi 2003]
- UDP-glucose + scopoletin -> UDP + scopoletin 7-O-beta-D-glucoside (8% of the activity with kaempferol as substrate); Paederia scandens [Ishikura 1993]

Metals and ions:
- no requirement for Mg2+; Euonymus alatus [Ishikura 1994]
- no requirement for Mg2+, Ca2+ or K+; Paederia scandens [Ishikura 1993]
- no requirement for bivalent cations, UGT71F1; Beta vulgaris [Isayenkova 2006]
- no requirement for bivalent cations, UGT73A4; Beta vulgaris [Isayenkova 2006]
- Ca2+ (slight stimulation); Glebionis segetum [Stich 1997]
- KCN (slight stimulation); Glebionis segetum [Stich 1997]
- Mg2+ (slight stimulation); Glebionis segetum [Stich 1997]

Activators (+):
- enzyme expression is inducible by plant hormones, such as salicylic acid, auxin, 2,4-dichorophenoxyacetic acid, and jasmonate; Nicotiana tabacum [Taguchi 2003]
- 2-mercaptoethanol (14 mM, stimulates); Euonymus alatus, Paederia scandens [Ishikura 1994, Ishikura 1993]
- bovine serum albumin (addition to the assay system causes 2.5fold higher reaction rate); Glebionis segetum [Stich 1997]
- EDTA (1 mM: slight activation, 10 mM: 36% inhibition); Euonymus alatus [Ishikura 1994]

Inhibitors (-):
- not inhibited by EDTA; Glebionis segetum [Stich 1997]
- 4,4'-diisothiocyanostilbene-2,2'-disulfonic acid (0.01 mM, UGT71F1; 0.01 mM, UGT73A4); Beta vulgaris [Isayenkova 2006]
- Ca2+ (10 mM, 35% inhibition); Euonymus alatus [Ishikura 1994]
- Ca2+ (10 mM, 41% inhibition); Paederia scandens [Ishikura 1993]
- Co2+ (1 mM, 32% inhibition); Euonymus alatus [Ishikura 1994]
- Co2+ (1 mM, 95% inhibition); Paederia scandens [Ishikura 1993]
- Co2+ (1 mM, 98% inhibition with quercetin as substrate, 85% inhibition with gossypetin as substrate); Glebionis segetum [Stich 1997]
- Co2+ (complete inhibition near 0.04 mM, UGT71F1; complete inhibition near 0.04 mM, UGT73A4); Beta vulgaris [Isayenkova 2006]
- Cu2+ (1 mM, 94% inhibition); Euonymus alatus [Ishikura 1994]
- Cu2+ (1 mM, 97% inhibition); Paederia scandens [Ishikura 1993]
- Cu2+ (1 mM, 99% inhibition with quercetin as substrate); Glebionis segetum [Stich 1997]
- Cu2+ (complete inhibition near 0.04 mM, UGT71F1; complete inhibition near 0.04 mM, UGT73A4); Beta vulgaris [Isayenkova 2006]
- diethyldicarbonate (5 mM, 98% inhibition with quercetin or gossypetin as substrate); Glebionis segetum [Stich 1997]
- dithioerythritol (10 mM, 13% inhibition); Euonymus alatus [Ishikura 1994]
- dithioerythritol (10 mM, 50% inhibition); Paederia scandens [Ishikura 1993]
- EDTA (10 mM, 58% inhibition); Paederia scandens [Ishikura 1993]
- EDTA (10 mM: 36% inhibition, 1 mM: slight activation); Euonymus alatus [Ishikura 1994]
- Fe2+ (1 mM, 98% inhibition with quercetin as substrate); Glebionis segetum [Stich 1997]
- Hg2+ (1 mM, 99% inhibition with quercetin as substrate); Glebionis segetum [Stich 1997]
- iodoacetamide (1 mM, 26% inhibition); Paederia scandens [Ishikura 1993]
- iodoacetamide (1 mM, 28% inhibition); Euonymus alatus [Ishikura 1994]
- iodoacetate (1 mM, 16% inhibition); Euonymus alatus [Ishikura 1994]
- iodoacetate (1 mM, 21% inhibition); Paederia scandens [Ishikura 1993]
- KCl (1 or 10 mM, 31% inhibition); Euonymus alatus [Ishikura 1994]
- KCl (10 mM, 30% inhibition); Paederia scandens [Ishikura 1993]
- Mg2+ (10 mM, 20% inhibition); Euonymus alatus [Ishikura 1994]
- Mg2+ (10 mM, 64% inhibition); Paederia scandens [Ishikura 1993]
- Mn2+ (1 mM, 82% inhibition); Paederia scandens [Ishikura 1993]
- Mn2+ (10 mM, 37% inhibition); Euonymus alatus [Ishikura 1994]
- N-ethylmaleimide (1 mM, 94% inhibition, 14 mM 2-mercaptoethanol restores activity); Paederia scandens [Ishikura 1993]
- N-ethylmaleimide (1 mM, 97% inhibition, 14 mM 2-mercaptoethanol partially restores activity); Euonymus alatus [Ishikura 1994]
- N-ethylmaleimide (strong, 1 mM, 98% inhibition with quercetin as substrate, 14 mM 2-mercaptoethanol protects, but addition after 15 min does not restore activity); Glebionis segetum [Stich 1997]
- p-chloromercuribenzene sulfonic acid (UGT71F1, 0.01mM, 22% inhibition; UGT73A4 activity is completely inhibited at 0.01mM); Beta vulgaris [Isayenkova 2006]
- p-chloromercuribenzoate (1 mM, 91% inhibition, 14 mM 2-mercaptoethanol restores activity); Paederia scandens [Ishikura 1993]
- p-chloromercuribenzoate (1 mM, 97% inhibition, 14 mM 2-mercaptoethanol partially restores activity); Euonymus alatus [Ishikura 1994]
- p-hydroxymercuribenzoate (strong, 0.1 mM, 99.3% inhibition with quercetin as substrate, 14 mM 2-mercaptoethanol protects and addition after 15 min also reduces the inhibitory effect); Glebionis segetum [Stich 1997]
- Phenylmercuriacetate (1 mM, 40% inhibition); Paederia scandens [Ishikura 1993]
- Phenylmercuriacetate (1 mM, 96% inhibition); Euonymus alatus [Ishikura 1994]
- Zn2+ (1 mM, 89% inhibition); Euonymus alatus [Ishikura 1994]
- Zn2+ (1 mM, 98% inhibition); Paederia scandens [Ishikura 1993]

KM:
- 0.002 mM for UDP-glucose (pH 7.5, 30°C, cosubstrate kaempferol); Euonymus alatus [Ishikura 1994]
- 0.0024 mM for quercetin (UGT71F1); Beta vulgaris [Isayenkova 2006]
- 0.0065 mM for kaempferol (pH 8.0, 30°C, recombinant enzyme); Nicotiana tabacum [Taguchi 2003]
- 0.00769 mM for kaempferol (pH 7.5); Paederia scandens [Ishikura 1993]
- 0.011 mM for quercetin (UGT73A4); Beta vulgaris [Isayenkova 2006]
- 0.0111 mM for kaempferol (pH 7.5, 30°C); Euonymus alatus [Ishikura 1994]
- 0.01539 mM for UDP-glucose (pH 7.5, cosubstrate kaempferol); Paederia scandens [Ishikura 1993]
- 0.0192 mM for apigenin (UGT73A4); Beta vulgaris [Isayenkova 2006]
- 0.0236 mM for 3-hydroxycoumarin (pH 8.0, 30°C, recombinant enzyme); Nicotiana tabacum [Taguchi 2003]
- 0.0268 mM for apigenin (UGT71F1); Beta vulgaris [Isayenkova 2006]
- 0.029 mM for betanidin (UGT71F1); Beta vulgaris [Isayenkova 2006]
- 0.029 mM for kaempferol (pH 7.8, 25°C); Glebionis segetum [Stich 1997]
- 0.032 mM for gossypetin (pH 6.9, 25°C); Glebionis segetum [Stich 1997]
- 0.0432 mM for UDP-glucose (pH 8.0, 30°C, recombinant enzyme); Nicotiana tabacum [Taguchi 2003]
- 0.049 mM for quercetin (pH 8.3, 25°C); Glebionis segetum [Stich 1997]
- 0.067 mM for myricetin (pH 8.1, 25°C); Glebionis segetum [Stich 1997]
- 0.071 mM for eriodictyol (pH 7.5, 25°C); Glebionis segetum [Stich 1997]
- 0.073 mM for naringenin (pH 6.9, 25°C); Glebionis segetum [Stich 1997]
- 0.078 mM for apigenin (pH 7.7, 25°C); Glebionis segetum [Stich 1997]
- 0.084 mM for luteolin (pH 8.1, 25°C); Glebionis segetum [Stich 1997]

Specific activity:
- specific activities for the 7-O-glucosylation reaction with several substrates, cv. Stern des Orients: 3times higher specific activity with gossypetin than with quercetin as substrate; Glebionis segetum [Stich 1997]
- 0.00015 µmol/min/mg (in vivo, pH and temperature not specified in the publication); Vitis labrusca [Hall 2011]
- 1.63 µmol/min/mg (pH 7.5); Paederia scandens [Ishikura 1993]
- 1.76 µmol/min/mg (pH 7.5, 30°C, kaempferol as substrate); Euonymus alatus [Ishikura 1994]

Source tissue:
- Concord flower bud, leaf and flower tissues all have variable levels of Q7GT; Vitis labrusca [Hall 2011]
- exocarp; Vitis labrusca [Hall 2011]
- flower; Vitis labrusca [Hall 2011]
- flower bud; Vitis labrusca [Hall 2011]
- leaf; Vitis labrusca [Hall 2011]
- leaf (chiefly localized in the parenchyma, tissue-specific distribution in leaves); Pisum sativum [Hrazdina 1982]
- leaf (young); Euonymus alatus, Paederia scandens [Ishikura 1994, Ishikura 1993]
- mesocarp (high level); Vitis labrusca [Hall 2011]
- petal; Glebionis segetum [Stich 1997]
- seedling; Pisum sativum [Hrazdina 1982]

Subunits:
- monomer (1 * 48000, SDS-PAGE); Euonymus alatus [Ishikura 1994]
- monomer (1 * 54070, calculated from sequence, UGT73A4); Beta vulgaris [Isayenkova 2006]
- monomer (1 * 54390, calculated from sequence, UGT71F1); Beta vulgaris [Isayenkova 2006]

Molecular weight:
- 43000 Da (gel filtration); Paederia scandens [Ishikura 1993]
- 48000 Da (gel filtration); Euonymus alatus [Ishikura 1994]
- 54070 Da (calculated from sequence, UGT73A4); Beta vulgaris [Isayenkova 2006]
- 54390 Da (calculated from sequence, UGT71F1); Beta vulgaris [Isayenkova 2006]

pH optimum:
- the pH-optimum is highly dependent on the substrate used; Glebionis segetum [Stich 1997]
- 6 (UGT73A4); Beta vulgaris [Isayenkova 2006]
- 6.9 (gossypetin or naringenin as substrate); Glebionis segetum [Stich 1997]
- 7-9 (UGT71F1); Beta vulgaris [Isayenkova 2006]
- 7.5 (Tris-HCl and histidine-HCl buffer); Paederia scandens [Ishikura 1993]
- 7.5 (Tris-HCl buffer); Euonymus alatus [Ishikura 1994]
- 7.5 (eriodictyol as substrate); Glebionis segetum [Stich 1997]
- 7.7 (apigenin as substrate); Glebionis segetum [Stich 1997]
- 7.8 (kaempferol as substrate); Glebionis segetum [Stich 1997]
- 8 (imidazole-HCl buffer); Paederia scandens [Ishikura 1993]
- 8 (with kaempferol as substrate); Nicotiana tabacum [Taguchi 2003]
- 8.1 (myricetin or luteolin as substrate); Glebionis segetum [Stich 1997]
- 8.3 (quercetin as substrate); Glebionis segetum [Stich 1997]
- 8.5; Vitis labrusca [Hall 2011]

Temperature optimum:
- 25 °C; Glebionis segetum [Stich 1997]
- 30 °C (UGT73A4); Beta vulgaris [Isayenkova 2006]
- 30 °C (assay at); Euonymus alatus, Pisum sativum, Nicotiana tabacum [Ishikura 1994, Hrazdina 1982, Taguchi 2003]
- 37 °C (UGT71F1); Beta vulgaris [Isayenkova 2006]

Temperature range:
- 7-O-glucosylation also proceeds at low temperatures, e.g. 0°C; Glebionis segetum [Stich 1997]

pI:
- 4.5 (chromatofocusing); Euonymus alatus, Paederia scandens [Ishikura 1994, Ishikura 1993]
- 5.6 (calculated from sequence, MALDI-TOF-MS analysis with molecular masses of tags subtracted, UGT71F1); Beta vulgaris [Isayenkova 2006]
- 5.8 (calculated from sequence, MALDI-TOF-MS analysis with molecular masses of tags subtracted, UGT73A4); Beta vulgaris [Isayenkova 2006]

Thermal stability:
- 40 °C (10 min, no influence on the reaction up to 40°C, higher temperatures lead to loss of activity); Glebionis segetum [Stich 1997]
- 60 °C (10 min, incubation without UDP-glucose, complete loss of activity); Glebionis segetum [Stich 1997]

Storage:
- -20°C, partially purified enzyme, 20 mM Tris-HCl, pH 7.5, 14 mM 2-mercaptoethanol, 10% glycerol, 2 days: 15% loss of activity, 8 days: 60% loss of activity; Paederia scandens [Ishikura 1993]
- -20°C, partially purified enzyme, 20 mM Tris-HCl, pH 7.5, 14 mM 2-mercaptoethanol, 10% glycerol, 2 days: 18% loss of activity, 8 days: 64% loss of activity; Euonymus alatus [Ishikura 1994]
- UGT71F1 can not be frozen nor stored at 4°C as 50% activity is lost within 24 h; Beta vulgaris [Isayenkova 2006]
- UGT73A4 can be stored at 4°C or frozen at -20°C or -80°C for several months without requiring addition of stabilizing agents such as bovine serum albumin or glycerol; Beta vulgaris [Isayenkova 2006]

Cloning:
- DNA and amino acid sequence determination and analysis, phylogenetic analysis, expression of His-tagged enzyme in Escherichia coli strain BL21(DE3); Nicotiana tabacum [Taguchi 2003]
- expression of iozymes as GST-tagged proteins; Vitis labrusca [Hall 2011]
- functionally expressed in Escherichia coli as His- and GST-tagged protein, UGT71F1; Beta vulgaris [Isayenkova 2006]
- functionally expressed in Escherichia coli as His- and GST-tagged protein, UGT73A4; Beta vulgaris [Isayenkova 2006]

Purification:
- 135.5fold, partial; Paederia scandens [Ishikura 1993]
- 139.9fold, partial; Euonymus alatus [Ishikura 1994]
- recombinant His-tagged enzyme from Escherichia coli strain BL21(DE3) by nickel affinity chromatography; Nicotiana tabacum [Taguchi 2003]
- recombinant UGT71F1; Beta vulgaris [Isayenkova 2006]
- recombinant UGT73A4; Beta vulgaris [Isayenkova 2006]

Names used:
- F 7 GT; Paederia scandens [Ishikura 1993]
- F7GT; Euonymus alatus [Ishikura 1994]
- flavonol 7-O-glucosyltransferase; Vitis labrusca [Hall 2011]
- GT2; Nicotiana tabacum [Taguchi 2003]
- NTGT2; Nicotiana tabacum [Taguchi 2003]
- Q7OGT; Vitis labrusca [Hall 2011]
- quercetin 7OGT; Vitis labrusca [Hall 2011]
- quercetin-7-O-GT; Vitis labrusca [Hall 2011]
- UDP-glucose:flavonoid 7-O-glucosyltransferase; Pisum sativum [Hrazdina 1982]
- UDP-glucose:flavonol 7-O-glucosyltransferase; Glebionis segetum [Stich 1997]
- UDPG:flavonol 7-O-glucosyltransferase; Pisum sativum [Hrazdina 1982]
- UGT71F1; Beta vulgaris [Isayenkova 2006]
- UGT73A4; Beta vulgaris [Isayenkova 2006]

References:
[Ishikura 1994] Ishikura, N.; Yang, Z.Q. Multiple forms of flavonol O-glucosyltransferases in young leaves of Euonymus alatus f. ciliato-denatus (1994), Phytochemistry, 36, 1139-1145.
[Ishikura 1993] Ishikura, N.; Yang, Z.Q.; Teramoto, S. UDP-D-glucose:flavonol 3-O- and 7-O-glucosyl transferases from young leaves of Paederia seandens var. mairei (1993), Z. Naturforsch. C, 48, 563-569.
[Hrazdina 1982] Hrazdina, G.; Marx, G.A.; Hoch, H.C. Distribution of secondary plant metabolites and their biosynthetic enzymes in pea (Pisum sativum L.) leaves. Anthocyanins and flavonol glycosides (1982), Plant Physiol., 70, 745-748.
[Stich 1997] Stich, K.; Halbwirth, H.; Wurst, F.; Forkmann, G. UDP-glucose:flavonol 7-O-glucosyltransferase activity in flower extracts of Chrysanthemum segetum (1997), Z. Naturforsch. C, 52, 153-158.
[Taguchi 2003] Taguchi, G.; Ubukata, T.; Hayashida, N.; Yamamoto, H.; Okazaki, M. Cloning and characterization of a glucosyltransferase that reacts on 7-hydroxyl group of flavonol and 3-hydroxylgroup of coumarin from tobacco cells (2003), Arch. Biochem. Biophys., 420, 95-102.
[Isayenkova 2006] Isayenkova, J.; Wray, V.; Nimtz, M.; Strack, D.; Vogt, T. Cloning and functional characterization of two regioselective flavonoid glucosyltransferases from Beta vulgaris (2006), Phytochemistry, 67, 1598-1612.
[Hall 2011] Hall, D.; Kim, K.; De Luca, V. Molecular cloning and biochemical characterization of three Concord grape (Vitis labrusca) flavonol 7-O-glucosyltransferases (2011), Planta, 234, 1201-1214.